MNXR205163: reaction in the MetaNetX namespace

Reaction: Fatty-Acid-Ld-Ps-Pool (MNXM1563677) + glycerol (MNXM89612) = 1-Acylglycerol-Ld-Ps-Pool (MNXM1563683) + H2O (WATER)
Not balanced or not checked.

The same reaction in each source database:
- VMH HMR_0682: Water + 1-Acylglycerol-Ld-Ps-Pool => Glycerol + Fatty-Acid-Ld-Ps-Pool
